Malondialdehyde
Capra hircus, Comparative Toxicogenomics Database, MeSH D008315

Effects on cell and tissue processes:
- Acetylcysteine inhibits the reaction [[Glyphosate results in increased detection of oxidative stress] which results in increased abundance of Malondialdehyde], in Testis, Cells (PMID 34964212)
- [Glyphosate results in increased detection of oxidative stress] which results in increased abundance of Malondialdehyde, in Testis, Cells (PMID 34964212)
- Acetylcysteine inhibits the reaction [[Glyphosate affects lipid catabolic process] which results in increased abundance of Malondialdehyde], in Testis, Cells (PMID 34964212)
- [Glyphosate affects lipid catabolic process] which results in increased abundance of Malondialdehyde, in Testis, Cells (PMID 34964212)
